Pathway figure: Signaling pathways associated with highly differentiated proteins in Y spermatozoa
Paper: New Biological Insights on X and Y Chromosome-Bearing Spermatozoa. Md Saidur Rahman, et al. Front Cell Dev Biol. 2019;7:388. PMC6985208, F3
Candidate Homo sapiens genes, from OCR of the figure and alias matching: CAPZB, GSTM3, DNAI2, PDHX, TUBB2B, EFHC1, TUBA8
Candidate Mus musculus genes, from OCR of the figure and alias matching: Capzb, Gstm3, Dnai2, Pdhx, Tubb2b, Efhc1, Tuba8

Caption: Signaling pathways associated with highly differentiated proteins in Y spermatozoa. The illustration was prepared using Pathway Studio (Elsevier®, Ariadne Genomics, Inc.) after performing a literature search in the PubMed database.
